Tricarboxylic acid cycle in Haemophilus influenzae (strain 86-028NP)

Class: Carbohydrate metabolism

Sub-pathway: succinate from succinyl-CoA (ligase route)
Step 1 of 1: Succinate--CoA ligase [ADP-forming] subunit beta, gene sucC (NTHI1367), UniProt Q4QLA3, EC 6.2.1.5
  succinyl-CoA + ADP + phosphate => succinate + ATP + CoA [RHEA:17661]
  succinyl-CoA + GDP + phosphate => GTP + succinate + CoA [RHEA:22120]
  Cofactors: Mg(2+)
  Evidence for the pathway: by sequence model
